Relations of Homo sapiens ANKRD7 in Comparative Toxicogenomics Database, through Pathway Commons

ANKRD7 is affected by S-(1,2-dichlorovinyl)-L-cysteine [PMID 35811015]; benzo[a]pyrene [PMID 27901495]; cadmium atom [PMID 35301059, 36602393]; fonofos [PMID 22847954]; parathion [PMID 22847954]; silicon dioxide [PMID 25895662]; terbufos [PMID 22847954].